ceronapril
Canis lupus familiaris, Comparative Toxicogenomics Database, MeSH C054518

Ceronapril results in decreased activity of protein:
- ACE (PMID 1812274)
